SPS18 (SGD:S000005148)
Organism: Saccharomyces cerevisiae S288C
Type: Gene Ontology causal activity model

Annotated activities:
- SPS18 acts in ascospore formation [mutant phenotype: PMID 7969036]
- SPS18 has zinc ion binding [automatically integrated combinatorial: PMID 30358795]
Other statements:
- SPS18 has no recorded location [no data found: GO_REF:0000015]